SynGO synapse annotation of Atg9a
Organism: Mus musculus
Type: Gene Ontology causal activity model
Rationale: Figure 3: ATG9A localizes to the membrane of small vesicles in COS7 cells co-expressing ATG9A-EGFP and mCherry-synapsin. Figure 4: Synaptophysin and ATG9A segregate in distinct vesicle clusters within the synapsin phase. Figure 8: "When ATG9A-EGFP was co-expressed with synaptophysin-HA in cultured hippocampal neurons, the two proteins accumulated at distinct, although juxtaposed, spots at presynaptic sites (Fig. 8a, b), On the contrary, mCherry-SCAMP5 precisely colocalized with synaptophysin-HA at these sites (Fig. 8a, b). When ATG9A-EGFP, mCherry-synapsin and synaptophysin-HA were co-expressed together, the juxtaposed spots of ATG9A-EGFP and of synaptophysin-HA were both positive for synapsin as we had observed in fibroblasts (Fig. 4a), although, again as in fibroblasts, synapsin was more concentrated in the synaptophysin-region (Fig. 8c).". Experimental description: Figure 8: "Mouse hippocampal neuronal cultures were transfected as indicated and imaged at DIV14-17"
Gene products: Atg9a

Annotated activities:
1. activity of Atg9a [cell-based assay, confocal microscopy, over expression analysis: PMID 36709207]
   occurs in: synaptic membrane (part of hippocampal formation) [PMID 36709207]